A lipid-related gene of Arabidopsis thaliana (LIPID MAPS Proteome Database).

Similarity: Belongs to the peptidase A1 family.
GO function: aspartic-type endopeptidase activity (IEA)
GO process: lipid metabolic process (IEA)
Domains: Aspartic peptidase; Aspartic peptidase domain; Aspartic peptidase, active site; Saposin B; Saposin-like; Saposin-like type B, 1; Saposin-like type B, 2

This is AT4G04460, aspartic proteinase A3 (Arabidopsis thaliana).